STE2 (SGD:S000001868)
GO-CAM causal activity model. Organism: Saccharomyces cerevisiae S288C.

Annotated activities:
- STE2 has mating-type alpha-factor pheromone receptor activity [PMID 6360378]
- STE2 acts in cytogamy [PMID 17369365]
- STE2 acts in pheromone response MAPK cascade [PMID 3037311]
Other statements:
- STE2 (located in plasma membrane) [PMID 2839507]